Ciita: innate immunity interactions
Curated in InnateDB. Organism: Mus musculus.

Irf4 physically associates with Ciita promoter (physical association; Ciita DNA). chromatin immunoprecipitation assay, mast cell, bone marrow, PMID 21321116
Irf8 physically associates with Ciita promoter (physical association; Ciita DNA). chromatin immunoprecipitation assay, mast cell, bone marrow, PMID 21321116
Sfpi1 physically associates with Ciita promoter (physical association; Ciita DNA). chromatin immunoprecipitation assay, mast cell, bone marrow, PMID 21321116